MNXR148477: glycochenodeoxycholate amidohydrolase

Reaction: glycine + chenodeoxycholate = glycochenodeoxycholate + H2O
Mass and charge balanced.
Compounds:
- glycine (MNXM29; chebi:57305), C2H5NO2, charge 0, SMILES [NH3+]CC(=O)[O-]
- chenodeoxycholate (MNXM727182; chebi:36234), C24H39O4, charge -1, SMILES C[C@H](CCC(=O)[O-])[C@H]1CC[C@H]2[C@@H]3[C@H](O)C[C@@H]4C[C@H](O)CC[C@]4(C)[C@H]3CC[C@]12C
- glycochenodeoxycholate (MNXM732862; chebi:36252), C26H42NO5, charge -1, SMILES C[C@H](CCC(=O)NCC(=O)[O-])[C@H]1CC[C@H]2[C@@H]3[C@H](O)C[C@@H]4C[C@H](O)CC[C@]4(C)[C@H]3CC[C@]12C
- H2O (WATER; mnx:WATER), H2O, charge 0, SMILES [H]O[H]
EC numbers: 3.5.1.24 (choloylglycine hydrolase)

The same reaction in each source database:
- KEGG R03975 (glycochenodeoxycholate amidohydrolase): Glycochenodeoxycholate + H2O <=> Chenodeoxycholate + Glycine
- MetaCyc RXN-17388: glycochenodeoxycholate + H2O => chenodeoxycholate + glycine
- Rhea 47112: chenodeoxycholate + glycine = glycochenodeoxycholate + H2O
- ModelSEED rxn02795 (Glycochenodeoxycholate amidohydrolase; R03975): H2O + Glycochenodeoxycholate = Glycine + Chenodiol
- ModelSEED rxn39439 (Glycochenodeoxycholate amidohydrolase): H2O + Chenodeoxyglycocholate = Glycine + Chenodiol
